Reaction: Se-Adenosyl-L-selenomethionine + Ciliary neurotrophic factor receptor alpha <-> CH3-R + Se-Adenosyl-L-selenohomocysteine (SABIO-RK)